A KEGG ortholog group

[Pathways]
* Quorum sensing (map02024)
* Biofilm formation - Pseudomonas aeruginosa (map02025)

Name of this ortholog: PA-I galactophilic lectin
KEGG ortholog K20258
Symbol: lecA

[Genes in model organisms]
* Pseudomonas aeruginosa PAO1: lecA

[References]
* Winzer K et al. The Pseudomonas aeruginosa lectins PA-IL and PA-IIL are controlled by quorum sensing and by RpoS. J Bacteriol 182:6401-11 (2000) doi:10.1128/JB.182.22.6401-6411.2000
